Arl3 (MGI:MGI:1929699)
Organism: Mus musculus
Type: Gene Ontology causal activity model

Annotated activities:
- Arl3 has GTP binding [direct assay: PMID 10518933]
- Arl3 acts causally upstream of or within intraciliary transport [mutant phenotype: PMID 21289087]
- Arl3 acts causally upstream of or within post-Golgi vesicle-mediated transport [sequence orthology: GO_REF:0000008]
- Arl3 acts causally upstream of or within smoothened signaling pathway (occurs in osteoblast) [mutant phenotype: PMID 21289087]